The Mu-Conotoxin (Mu-Conotoxin) Family (TC 8.B.28)
==================================================

Transporter Classification Database family. Class 8: Accessory Factors Involved in Transport; subclass 8.B: Ribosomally synthesized protein/peptide toxins/agonists that target channels and carriers. Superfamily: Conotoxin Superfamily.

The neurotoxic cone snail peptide mu-GIIIA specifically blocks skeletal muscle voltage-gated sodium (NaV1.4; TC# 1.A.1.10.4) channels. The related conopeptides mu-PIIIA and mu-SIIIA, however, exhibit a wider activity spectrum by also inhibiting the neuronal NaV channels NaV1.2 and NaV1.7. Leipold et al. 2016 demonstrated that those mu-conopeptides with a broader target range also antagonize select subtypes of voltage-gated potassium channels of the KV1 family: mu-PIIIA and mu-SIIIA inhibited KV1.1 and KV1.6 channels in the nanomolar range, while being inactive on subtypes KV1.2-1.5 and KV2.1. Construction and electrophysiological evaluation of chimeras between KV1.5 and KV1.6 revealed that these toxins block KV channels involving their pore regions; the subtype specificity is determined in part by the sequence close to the selectivity filter but predominantly by the so-called turret domain, i.e. the extracellular loop connecting the pore with transmembrane segment S5. Conopeptides mu-SIIIA and mu- PIIIA, thus, are not specific for NaV channels (Leipold et al. 2016). µ-Conotoxins are peptide toxins from the venoms of marine cone snails (genus Conus) that block NaV channels with nanomolar potency. Most species of the subgenera Textilia and Afonsoconus are difficult to acquire. McMahon et al. 2023 characterized new µ-conotoxins from species of the subgenera Textilia and Afonsoconus and investigated their selectivities for human NaV channels. Using RNA-seq of the venom gland of Conus (Textilia) bullatus, they identified 12 µ-conotoxin (or µ-conotoxin-like) sequences. Based on these sequences, primers were designed that were used to identify additional µ-conotoxin sequences from DNA extracted from historical specimens of species from Textilia and Afonsoconus. They synthesized six of these µ-conotoxins and tested their activity on human NaV1.1-NaV1.8. Five of the six synthetic peptides were potent blockers of human NaV channels. Of these, two peptides (BuIIIB and BuIIIE) were potent blockers of hNaV1.3. Three of the peptides (BuIIIB, BuIIIE and AdIIIA) had submicromolar activity on hNaV1.7 (McMahon et al. 2023).